MIBiG BGC0000425: sessilin A

Organism: Pseudomonas sp. CMR12a (NCBI taxon 658629)
Biosynthetic class: NRPS, Type I (thioesterases sesC)
Locus: JQ309920.1. Evidence linking the locus to the compound: Knock-out studies
Annotation: completeness complete, quality questionable.

Compounds
- sessilin A: C96H168N22O26, 2045.2500 Da; SMILES O=C(N[C@@H]([C@@H](C)CC)C(N[C@@H](CCO)C(N[C@H](CCN)C(N[C@@H](CCCCN)C(O)=O)=O)=O)=O)[C@@H]([C@H](O)C)NC(/C(NC([C@@H](C(C)C)NC([C@H](CC(C)C)NC([C@@H](CCC(N)=O)NC([C@H](C(C)C)NC([C@@H](C(C)C)NC([C@@H](CC(C)C)NC([C@@H](CCC(N)=O)NC([C@@H](C(C)C)NC([C@@H](CC(C)C)NC([C@@H](CO)NC([C@]1(C(CC(O)CCCCC)=O)N(C(/C(N)=C/C)=O)CCC1)=O)=O)=O)=O)=O)=O)=O)=O)=O)=O)=O)=C\C)=O; bioactivity: antifungal, surfactant

Genes, in cluster order
- nodT (AFH75317.1; 479 aa, - strand): outer membrane efflux protein. role: transport
- AFH75318.1 (271 aa, - strand): LuxR family transcriptional regulator. role: regulation
- syrD (AFH75319.1; 565 aa, + strand): cyclic peptide transporter. role: regulation
- sesA (AFH75320.1; 6413 aa, + strand): nonribosomal peptide synthetase. role: scaffold biosynthesis (shown by knock-out); domain order Condensation_Starter - AMP-binding - PCP - Condensation_Dual - AMP-binding - PCP - Condensation_Dual - AMP-binding - PCP - Condensation_Dual - AMP-binding - PCP - Condensation_Dual - AMP-binding - PCP - Condensation_Dual - AMP-binding - PCP
- sesB (AFH75321.1; 6466 aa, + strand): nonribosomal peptide synthetase. role: scaffold biosynthesis (shown by knock-out); domain order Condensation_Dual - AMP-binding - PCP - Condensation_Dual - AMP-binding - PCP - Condensation_Dual - AMP-binding - PCP - Condensation_Dual - AMP-binding - PCP - Condensation_Dual - AMP-binding - PCP - Condensation_Dual - AMP-binding - PCP
- sesC (AFH75322.1; 7057 aa, + strand): nonribosomal peptide synthetase. role: scaffold biosynthesis (shown by knock-out); domain order Condensation_Dual - AMP-binding - PCP - Condensation_Dual - AMP-binding - PCP - Condensation_Dual - AMP-binding - PCP - Condensation_LCL - AMP-binding - PCP - Condensation_LCL - AMP-binding - PCP - Condensation_Dual - AMP-binding - PCP - Thioesterase - Thioesterase
- macA (AFH75323.1; 383 aa, + strand): macrolide-specific efflux protein. role: transport
- macB (AFH75324.1; 652 aa, + strand): macrolide export ATP-binding/permease protein MacB. role: transport
- AFH75325.1 (461 aa, - strand): diaminobutyrate-2-oxoglutarate aminotransferase. predicted role: biosynthetic, additional; domain order Aminotran_3

Assembly line
Module 1 on sesA (NRPS type1): condensation (Starter) - adenylation selecting threonine [Structure-based inference]
Module 2 on sesA (NRPS type1): condensation (Dual) - adenylation selecting proline [Structure-based inference]
Module 3 on sesA (NRPS type1): condensation (Dual) - adenylation selecting serine [Structure-based inference]
Module 4 on sesA (NRPS type1): condensation (Dual) - adenylation selecting leucine [Structure-based inference]
Module 5 on sesA (NRPS type1): condensation (Dual) - adenylation selecting valine [Structure-based inference]
Module 6 on sesA (NRPS type1): condensation (Dual) - adenylation selecting glutamine [Structure-based inference]
Module 7 on sesB (NRPS type1): condensation (Dual) - adenylation selecting leucine [Structure-based inference]
Module 8 on sesB (NRPS type1): condensation (Dual) - adenylation selecting valine [Structure-based inference]
Module 9 on sesB (NRPS type1): condensation (Dual) - adenylation selecting valine [Structure-based inference]
Module 10 on sesB (NRPS type1): condensation (Dual) - adenylation selecting glutamine [Structure-based inference]
Module 11 on sesB (NRPS type1): condensation (Dual) - adenylation selecting leucine [Structure-based inference]
Module 12 on sesB (NRPS type1): condensation (Dual) - adenylation selecting valine [Structure-based inference]
Module 13 on sesC (NRPS type1): condensation (Dual) - adenylation selecting threonine [Structure-based inference]
Module 14 on sesC (NRPS type1): condensation (Dual) - adenylation selecting threonine [Structure-based inference]
Module 15 on sesC (NRPS type1): condensation (Dual) - adenylation selecting isoleucine [Structure-based inference]
Module 16 on sesC (NRPS type1): condensation (LCL) - adenylation selecting homoserine [Structure-based inference]
Module 17 on sesC (NRPS type1): condensation (LCL) - adenylation selecting 2,4-diaminobutyric acid [Structure-based inference]
Module 18 on sesC (NRPS type1): condensation (Dual) - adenylation selecting lysine [Structure-based inference]

Operon: sesC, sesA, sesB

References: PMID 24673852